L-arginine degradation via ADI pathway in Clostridium botulinum (strain Hall / ATCC 3502 / NCTC 13319 / Type A)

Class: Amino-acid degradation

Sub-pathway: carbamoyl phosphate from L-arginine
Step 2 of 2: Ornithine carbamoyltransferase, gene arcB (CBO2593), UniProt A5I524, EC 2.1.3.3
  carbamoyl phosphate + L-ornithine = L-citrulline + phosphate + H(+) [RHEA:19513]
  Location: Cytoplasm
  Function: Reversibly catalyzes the transfer of the carbamoyl group from carbamoyl phosphate (CP) to the N(epsilon) atom of ornithine (ORN) to produce L-citrulline.
  Evidence for the pathway: by sequence model
